adam11.L role in EMT in Xenopus
GO-CAM causal activity model. Organism: Xenopus laevis.
Gene products: adam11.L, bmp4.L, fzd7.L

Activities in causal order:
1. protein binding, enabled by adam11.L [immunoprecipitation: PMID 37766964]
   input: bmp4.L [PMID 37766964]
   is causally upstream of or within step 3 (epithelial to mesenchymal transition) [mutant visible phenotype: PMID 37766964]
2. protein binding, enabled by adam11.L [immunoprecipitation: PMID 37766964]
   input: fzd7.L [PMID 37766964]
   is causally upstream of or within step 3 (epithelial to mesenchymal transition) [mutant visible phenotype: PMID 37766964]
3. epithelial to mesenchymal transition
   happens during: neurula stage
   occurs in: neuroectoderm [PMID 37766964]
   part of: neural tube closure [PMID 37766964]
4. activity of adam11.L [mutant phenotype: PMID 37766964]
   is causally upstream of or within neural tube closure [mutant phenotype: PMID 37766964]
5. activity of adam11.L [mutant phenotype: PMID 37766964]
   is causally upstream of or within neural crest cell migration [mutant phenotype: PMID 37766964]